Relations of Homo sapiens MORF4L1 in Comparative Toxicogenomics Database, through Pathway Commons
Gene-to-gene relations here were derived automatically, often by joining two papers through a shared chemical. They need not mean that one gene acts on the other.

MORF4L1 has its state changed by AQP7 [PMID 11972053, 32406909]; AQP9 [PMID 11972053, 19341753, 32406909]; AS3MT [PMID 28537708, 32406909]; CTSL [PMID 23968587, 32406909]; GSTO1 [PMID 16930657, 32406909]; PNP [PMID 12928150, 19248796, 32406909]; SLCO1B1 [PMID 16479312, 32406909].
MORF4L1 is affected by N(alpha)-methyl-L-tryptophan [PMID 31054353]; arsenite(3-) [PMID 32406909]; avobenzone [PMID 31016361]; benzo[a]pyrene [PMID 27901495]; bisphenol A [PMID 33376534]; cisplatin [PMID 27594783]; dicrotophos [PMID 28302478]; doxorubicin [PMID 29803840]; ivermectin [PMID 32959892]; perfluorooctanoic acid [PMID 26879310]; ribonucleotide; valproic acid [PMID 23179753].
MORF4L1 is in a complex with G3BP1.